MNXR144349: galactokinase

Reaction: 2-amino-2-deoxy-beta-D-galactopyranose (MNXM1105685) + H(+) (MNXM1) + ATP (MNXM3) = D-galactosamine 1-phosphate (MNXM1371800) + ADP (MNXM40333)
Mass and charge balanced.
Compounds:
- 2-amino-2-deoxy-beta-D-galactopyranose (MNXM1105685; chebi:39610), C6H13NO5, charge 0, SMILES N[C@@H]1[C@@H](O)[C@@H](O)[C@@H](CO)O[C@H]1O
- H(+) (MNXM1; mnx:PROTON), H, charge 1, SMILES [H+]
- ATP (MNXM3; chebi:30616), C10H12N5O13P3, charge -4, SMILES NC1=NC=NC2=C1N=CN2[C@@H]1O[C@H](COP(=O)([O-])OP(=O)([O-])OP(=O)([O-])[O-])[C@@H](O)[C@H]1O
- D-galactosamine 1-phosphate (MNXM1371800; chebi:28207), C6H14NO8P, charge 0, SMILES N[C@H]1C(OP(=O)(O)O)O[C@H](CO)[C@H](O)[C@@H]1O
- ADP (MNXM40333; chebi:456216), C10H12N5O10P2, charge -3, SMILES NC1=NC=NC2=C1N=CN2[C@@H]1O[C@H](COP(=O)([O-])OP(=O)([O-])[O-])[C@@H](O)[C@H]1O
EC numbers: 2.7.1.6 (galactokinase)

The same reaction in each source database:
- SABIO-RK 11479: ATP + D-Galactosamine = ADP + D-Galactosamine 1-phosphate
